# Gamma-aminobutyric acid (GABA) A receptor, delta (gene GABRD, UniProt A2VE38, BMDBP01723)

Organism: Bos taurus
Type: enzyme
General function: Involved in extracellular ligand-gated ion channel acti

## Associated metabolites
Gamma-Aminobutyric acid; trans-Aconitic acid